EFHD2
Organism: Homo sapiens
Identifier: Q96C19
Protein name: EF-hand domain-containing protein D2

Regulation collected from pathway and interaction resources:
CDK5 (Cyclin-dependent kinase 5) acts on EFHD2 [PhosphoSite, REACH, Sparser; PMID 24917152, 29695643]
Signalling regulators without a cited paper, each acts on EFHD2: CDK1, CDK2 [HPRD, PhosphoSite, iPTMnet, phosphoELM]
E2F4 (Transcription factor E2F4) regulates transcription of EFHD2 [ARACNe-GTEx, HOCOMOCO, HTRIdb, JASPAR, PAZAR, DoRothEA confidence B; PMID 17531812, 21247883]
AR (Androgen receptor) regulates transcription of EFHD2 [HTRIdb; PMID 20610535]
SMARCA4 (SWI/SNF-related matrix-associated actin-dependent regulator of chromatin subfamily A member 4) regulates transcription of EFHD2 [PAZAR; PMID 19505939]
Phosphorylation at Ser74 by CDK5 [PhosphoSite, REACH, Sparser; PMID 24917152, 29695643]; CDK1 [HPRD, PhosphoSite, phosphoELM]; CDK2 [HPRD, PhosphoSite, phosphoELM]
Phosphorylation at Ser76 by CDK2 [HPRD, PhosphoSite, phosphoELM]

Intercellular roles and location: intracellular